Relations of Homo sapiens NDUFB10 in Recon X, through Pathway Commons
Pathway Commons derived these pairs by rule from the database's reactions. Any PMIDs belong to those reactions, and may not test the pair.

NDUFB10 catalyses a step that follows the step catalysed by ABAT [PMID 2925663, 7721088, 8155713, 8269919, 8786138, 9417993 and 1 more]; ALDH1B1 [PMID 7180843, 10453733, 11047755, 19185523, 19185524]; ALDH2 [PMID 7180843, 10453733, 11047755, 19185523, 19185524]; ALDH3A2 [PMID 7180843, 10453733, 11047755, 19185523, 19185524]; ALDH7A1 [PMID 7180843, 10453733, 11047755, 19185523, 19185524]; ALDH9A1 [PMID 7180843, 10453733, 11047755, 19185523, 19185524]; CFAP410 [PMID 340460, 2115809, 2923620, 3338458, 7180843, 8401296 and 8 more]; COQ3 [PMID 1965190, 7180843, 7380842, 10777520, 11051212, 19185523 and 1 more]; ENTPD1 [PMID 3081514, 7180843, 19185523, 19185524]; ENTPD3 [PMID 3081514, 7180843, 19185523, 19185524]; ENTPD8 [PMID 3081514, 7180843, 19185523, 19185524]; LEFTY1 [PMID 3597357, 7180843, 9214289, 19185523, 19185524]; MARK1 [PMID 340460, 2115809, 2923620, 3338458, 7180843, 8401296 and 8 more]; PFKL [PMID 340460, 2115809, 2923620, 3338458, 7180843, 8401296 and 8 more]; PFKM [PMID 340460, 2115809, 2923620, 3338458, 7180843, 8401296 and 8 more]; PFKP [PMID 340460, 2115809, 2923620, 3338458, 7180843, 8401296 and 8 more]; PYCR1 [PMID 3597357, 7180843, 9214289, 19185523, 19185524]; PYCR2 [PMID 3597357, 7180843, 9214289, 19185523, 19185524]; PYCR3 [PMID 3597357, 7180843, 9214289, 19185523, 19185524]; VNN1 [PMID 7180843, 10453733, 11047755, 19185523, 19185524]; VNN2 [PMID 7180843, 10453733, 11047755, 19185523, 19185524]; VNN3P [PMID 7180843, 10453733, 11047755, 19185523, 19185524].
NDUFB10 catalyses a step that precedes the step catalysed by ABAT [PMID 2925663, 7721088, 8155713, 8269919, 8786138, 9417993 and 1 more]; ALDH1B1 [PMID 7180843, 10453733, 11047755, 19185523, 19185524]; ALDH2 [PMID 7180843, 10453733, 11047755, 19185523, 19185524]; ALDH3A2 [PMID 7180843, 10453733, 11047755, 19185523, 19185524]; ALDH7A1 [PMID 7180843, 10453733, 11047755, 19185523, 19185524]; ALDH9A1 [PMID 7180843, 10453733, 11047755, 19185523, 19185524]; CFAP410 [PMID 340460, 2115809, 2923620, 3338458, 7180843, 8401296 and 8 more]; ENTPD1 [PMID 3081514, 7180843, 19185523, 19185524]; ENTPD3 [PMID 3081514, 7180843, 19185523, 19185524]; ENTPD8 [PMID 3081514, 7180843, 19185523, 19185524]; LEFTY1 [PMID 3597357, 7180843, 9214289, 19185523, 19185524]; MARK1 [PMID 340460, 2115809, 2923620, 3338458, 7180843, 8401296 and 8 more]; PFKL [PMID 340460, 2115809, 2923620, 3338458, 7180843, 8401296 and 8 more]; PFKM [PMID 340460, 2115809, 2923620, 3338458, 7180843, 8401296 and 8 more]; PFKP [PMID 340460, 2115809, 2923620, 3338458, 7180843, 8401296 and 8 more]; PYCR1 [PMID 3597357, 7180843, 9214289, 19185523, 19185524]; PYCR2 [PMID 3597357, 7180843, 9214289, 19185523, 19185524]; PYCR3 [PMID 3597357, 7180843, 9214289, 19185523, 19185524]; VNN1 [PMID 7180843, 10453733, 11047755, 19185523, 19185524]; VNN2 [PMID 7180843, 10453733, 11047755, 19185523, 19185524]; VNN3P [PMID 7180843, 10453733, 11047755, 19185523, 19185524].
NDUFB10 controls consumption of 4-Aminobutanoate [PMID 2925663, 8155713, 8269919, 8786138, 9417993]; 4-ammoniobutanal [PMID 2925663, 8155713, 8269919, 8786138, 9417993]; coenzyme Q10 [PMID 7180843, 9878551, 11695836, 12231006, 12837546, 14741580 and 5 more].
NDUFB10 controls production of 4-Aminobutanoate [PMID 2925663, 8155713, 8269919, 8786138, 9417993]; 4-ammoniobutanal [PMID 2925663, 8155713, 8269919, 8786138, 9417993]; ubiquinol-10 [PMID 7180843, 19185523, 19185524].
NDUFB10 is in a complex with NDUFA1 [PMID 12611891, 14681455, 16756485, 16828051, 24344204, 30030361]; NDUFA10 [PMID 12611891, 14681455, 16756485, 16828051, 24344204, 30030361]; NDUFA11 [PMID 12611891, 14681455, 16756485, 16828051, 24344204, 30030361]; NDUFA12 [PMID 12611891, 14681455, 16756485, 16828051, 24344204, 30030361]; NDUFA13 [PMID 12611891, 14681455, 16756485, 16828051, 24344204, 30030361]; NDUFA2 [PMID 12611891, 14681455, 16756485, 16828051, 24344204, 30030361]; NDUFA3 [PMID 12611891, 14681455, 16756485, 16828051, 24344204, 30030361]; NDUFA4 [PMID 12611891, 15317750]; NDUFA5 [PMID 12611891, 14681455, 16756485, 16828051, 24344204, 30030361]; NDUFA6 [PMID 12611891, 14681455, 16756485, 16828051, 24344204, 30030361]; NDUFA7 [PMID 12611891, 14681455, 16756485, 16828051, 24344204, 30030361]; NDUFA8 [PMID 12611891, 14681455, 16756485, 16828051, 24344204, 30030361]; NDUFA9 [PMID 12611891, 14681455, 16756485, 16828051, 24344204, 30030361]; NDUFAB1 [PMID 12611891, 14681455, 15317750, 16756485, 16828051, 24344204 and 1 more]; NDUFB1 [PMID 12611891, 14681455, 15317750, 16756485, 16828051, 24344204 and 1 more]; NDUFB2 [PMID 12611891, 14681455, 15317750, 16756485, 16828051, 24344204 and 1 more]; NDUFB3 [PMID 12611891, 14681455, 15317750, 16756485, 16828051, 24344204 and 1 more]; NDUFB4 [PMID 12611891, 14681455, 15317750, 16756485, 16828051, 24344204 and 1 more]; NDUFB5 [PMID 12611891, 14681455, 15317750, 16756485, 16828051, 24344204 and 1 more]; NDUFB6 [PMID 12611891, 14681455, 15317750, 16756485, 16828051, 24344204 and 1 more]; NDUFB7 [PMID 12611891, 14681455, 15317750, 16756485, 16828051, 24344204 and 1 more]; NDUFB8 [PMID 12611891, 14681455, 15317750, 16756485, 16828051, 24344204 and 1 more]; NDUFB9 [PMID 12611891, 14681455, 15317750, 16756485, 16828051, 24344204 and 1 more]; NDUFC1 [PMID 12611891, 14681455, 16756485, 16828051, 24344204, 30030361]; NDUFC2 [PMID 12611891, 14681455, 15317750, 16756485, 16828051, 24344204 and 1 more].
NDUFB10 is in a complex with NDUFS1 [PMID 12611891, 14681455, 16756485, 16828051, 24344204, 30030361]; NDUFS2 [PMID 12611891, 14681455, 16756485, 16828051, 24344204, 30030361]; NDUFS3 [PMID 12611891, 14681455, 16756485, 16828051, 24344204, 30030361]; NDUFS4 [PMID 12611891, 14681455, 16756485, 16828051, 24344204, 30030361]; NDUFS5 [PMID 12611891, 14681455, 16756485, 16828051, 24344204, 30030361]; NDUFS6 [PMID 12611891, 14681455, 16756485, 16828051, 24344204, 30030361]; NDUFS7 [PMID 12611891, 14681455, 16756485, 16828051, 24344204, 30030361]; NDUFS8 [PMID 12611891, 14681455, 16756485, 16828051, 24344204, 30030361]; NDUFV1 [PMID 12611891, 14681455, 16756485, 16828051, 24344204, 30030361]; NDUFV2 [PMID 12611891, 14681455, 16756485, 16828051, 24344204, 30030361]; NDUFV3 [PMID 12611891, 14681455, 16756485, 16828051, 24344204, 30030361]; TUSC3.